SynGO synapse annotation of Ntng1
Organism: Mus musculus
Type: Gene Ontology causal activity model
Rationale: Fig.3: " Fig.4: "Altered hippocampal LTP in netrin-G-KO mice." Fig.5: "Impaired short-term plasticity induced by TBuS in netrin-Gs-KO mice" Fig.7: "Disappearance of presynaptic netrin-Gs in NGL-KO mice" Fig.8: "Synaptic localization and surface expression levels of netrin-Gs regulated by postsynaptic NGLs. " - "... total amounts of P2-netrin-G1 were decreased in NGL1-KO mice (Fig. 8A). The reduction of SPM-netrin-G1 was more evident in NGL1-KO mice (Fig. 8B). Consistent with the biochemical data, immunohistochemical analysis revealed a markedly reduced intensity for netrin-G1 in NGL1-KO mice (Fig. 8C)." 21/2/2018 Pim - LRRC4C is located at the postsynaptic membrane (Fig.1, see also ticket #2221) - Interacts with presynaptic netrin-G1 (Fig.1, see also ticket #2321) - PMID:14595443 shows the adhesive properties of LRRC4C and netrin-G1. - Conclusion is that pre/postsynaptic netrin-G1/LRRC4C modulate synaptic transmission via cell-cell-adhesion.. Experimental description: Materials and Methods Electrophysiology. Mice were deeply anesthetized with halothane (Takeda) and killed by decapitation.
Gene products: Ntng1

Annotated activities:
1. activity of Ntng1 [cell fractionation, electron microscopy, field potential recording, immunodetection assay, knockout, qualitative western immunoblotting: PMID 25411505]
   part of: synaptic membrane adhesion (occurs in glutamatergic synapse (part of hippocampal formation)) [PMID 25411505]